Curated chemical-gene interactions, Comparative Toxicogenomics Database
Organism: Homo sapiens

The compound results in decreased expression of protein:
- GPX4, MKI67, SLC7A11 (PMID 36048842)

The compound results in increased cleavage of protein:
- CASP3 (PMID 36048842)

Interactions in context:
- SLC7A11 protein inhibits the reaction [the compound results in decreased expression of GPX4 protein] (PMID 36048842)

Effects on cell and tissue processes:
- SLC7A11 protein inhibits the reaction [the compound results in increased apoptotic process], in A549 Cells (PMID 36048842)
- SLC7A11 protein inhibits the reaction [the compound results in increased apoptotic process], in Lung, Cell Line, Tumor (PMID 36048842)
- the compound results in increased apoptotic process, in A549 Cells (PMID 36048842)
- the compound results in increased apoptotic process, in Lung, Cell Line, Tumor (PMID 36048842)
- the compound results in decreased cell growth, in A549 Cells (PMID 36048842)
- the compound results in decreased cell population proliferation, in A549 Cells (PMID 36048842)
- the compound results in decreased cell population proliferation, in Lung, Cell Line, Tumor (PMID 36048842)
- erastin promotes the reaction [[the compound affects cellular iron ion homeostasis] which results in increased abundance of Iron], in A549 Cells (PMID 36048842)
- erastin promotes the reaction [[the compound affects cellular iron ion homeostasis] which results in increased abundance of Iron], in Lung, Cell Line, Tumor (PMID 36048842)
- ferrostatin-1 inhibits the reaction [[the compound affects cellular iron ion homeostasis] which results in increased abundance of Iron], in A549 Cells (PMID 36048842)
- ferrostatin-1 inhibits the reaction [[the compound affects cellular iron ion homeostasis] which results in increased abundance of Iron], in Lung, Cell Line, Tumor (PMID 36048842)
- SLC7A11 protein inhibits the reaction [[the compound affects cellular iron ion homeostasis] which results in increased abundance of Iron], in A549 Cells (PMID 36048842)
- SLC7A11 protein inhibits the reaction [[the compound affects cellular iron ion homeostasis] which results in increased abundance of Iron], in Lung, Cell Line, Tumor (PMID 36048842)
- the compound affects cellular iron ion homeostasis, in A549 Cells (PMID 36048842)
- the compound affects cellular iron ion homeostasis, in Lung, Cell Line, Tumor (PMID 36048842)
- [the compound affects cellular iron ion homeostasis] which results in increased abundance of Iron, in A549 Cells (PMID 36048842)
- [the compound affects cellular iron ion homeostasis] which results in increased abundance of Iron, in Lung, Cell Line, Tumor (PMID 36048842)
- [[the compound affects cellular iron ion homeostasis] which results in increased abundance of Iron] which results in increased ferroptosis, in A549 Cells (PMID 36048842)
- [[the compound affects cellular iron ion homeostasis] which results in increased abundance of Iron] which results in increased ferroptosis, in Lung, Cell Line, Tumor (PMID 36048842)
- SLC7A11 protein inhibits the reaction [the compound results in decreased cellular metabolic process], in A549 Cells (PMID 36048842)
- SLC7A11 protein inhibits the reaction [the compound results in decreased cellular metabolic process], in Lung, Cell Line, Tumor (PMID 36048842)
- the compound results in decreased cellular metabolic process, in A549 Cells (PMID 36048842)
- the compound results in decreased cellular metabolic process, in Lung, Cell Line, Tumor (PMID 36048842)
- the compound results in increased ferroptosis, in A549 Cells (PMID 36048842)
- the compound results in increased ferroptosis, in Lung, Cell Line, Tumor (PMID 36048842)
- SLC7A11 protein inhibits the reaction [[the compound results in increased reactive oxygen species metabolic process] which results in increased abundance of Reactive Oxygen Species], in A549 Cells (PMID 36048842)
- SLC7A11 protein inhibits the reaction [[the compound results in increased reactive oxygen species metabolic process] which results in increased abundance of Reactive Oxygen Species], in Lung, Cell Line, Tumor (PMID 36048842)
- the compound results in increased reactive oxygen species metabolic process, in A549 Cells (PMID 36048842)
- the compound results in increased reactive oxygen species metabolic process, in Lung, Cell Line, Tumor (PMID 36048842)
- [the compound results in increased reactive oxygen species metabolic process] which results in increased abundance of Reactive Oxygen Species, in A549 Cells (PMID 36048842)
- [the compound results in increased reactive oxygen species metabolic process] which results in increased abundance of Reactive Oxygen Species, in Lung, Cell Line, Tumor (PMID 36048842)

Compound: valtrate (MeSH C030127)
